SLC4A3
Organism: Homo sapiens
Identifier: P48751
Protein name: Anion exchange protein 3

Regulation collected from pathway and interaction resources:
- PRKCE (Protein kinase C epsilon type) activates SLC4A3 [HPRD, PhosphoPoint, PhosphoSite, RLIMS-P, SIGNOR, iPTMnet, phosphoELM; PMID 11739292]
- AR (Androgen receptor) regulates transcription of SLC4A3 [HTRIdb; PMID 20610535]
- Phosphorylation at Ser67 by PRKCE [HPRD, KEA, RLIMS-P, SIGNOR, phosphoELM; PMID 11739292]

Intercellular roles and location: extracellular, intracellular, plasma membrane, receptor, transmembrane, transporter